Pathway figure: Mapping transcripts on KEGG pathway
Paper: Cotton rat lung transcriptome reveals host immune response to Respiratory Syncytial Virus infection. Seesandra V. Rajagopala, et al. Sci Rep. 2018;8:11318. PMC6063970, Figure 4
Automatic matches of the figure's words to Homo sapiens gene names (unchecked): HP, PTEN, MTOR, ATM, ATR, MDM2, POR, OASL, HEY, BAD

Caption: Mapping transcripts on KEGG pathway. The cotton rat transcriptome was mapped to KEGG reference human papillomavirus infection pathway (image reproduced with permission from KEGG) components with homologues in the cotton rat are colored in green (boxes).
